Selenium metabolism (PW001894)

Organism: Escherichia coli K-12 MG1655
Source: ECMDB

Proteins:
Diheme cytochrome c napB (napB, b2203, P0ABL3); Nitrate reductase molybdenum cofactor assembly chaperone NarJ (narJ, b1226, P0AF26); Periplasmic nitrate reductase (napA, b2206, P33937); Probable nitrate reductase molybdenum cofactor assembly chaperone NarW (narW, b1466, P19317); Respiratory nitrate reductase 1 alpha chain (narG, b1224, P09152); Respiratory nitrate reductase 1 beta chain (narH, b1225, P11349); Respiratory nitrate reductase 1 gamma chain (narI, b1227, P11350); Respiratory nitrate reductase 2 alpha chain (narZ, b1468, P19319); Respiratory nitrate reductase 2 beta chain (narY, b1467, P19318); Respiratory nitrate reductase 2 gamma chain (narV, b1465, P0AF32); Sulfate transport system permease protein cysT (cysU, b2424, P16701); Sulfate transport system permease protein cysW (cysW, b2423, P0AEB0); Sulfate/thiosulfate import ATP-binding protein cysA (cysA, b2422, P16676)

Metabolites:
Adenosine monophosphate; Adenosine triphosphate; Glutathione; Glutathione disulfide; Hydrogen ion; Hydrogen selenide; NADP; NADPH; Phosphate; Selenate; Selenite; Selenium; Selenodiglutathione; Selenophosphate; Water